Pathway figure: Major immune response pathways after helminth infection
Paper: Immunomodulation and Immune Escape Strategies of Gastrointestinal Helminths and Schistosomes. Marie Wiedemann, et al. Front Immunol. 2020;11:572865. PMC7527441, F1
Candidate Homo sapiens genes, from OCR of the figure and alias matching: TSLP, IL25, AREG, IL33, ARG1, ELL, MUC5AC
Candidate Mus musculus genes, from OCR of the figure and alias matching: Tslp, Areg, Ell, El1, Muc5ac

Caption: Major immune response pathways after helminth infection. Helminth infections induce the release of alarmins (IL-25, IL-33, TSLP) which subsequently promote immune responses that promote worm expulsion or granuloma formation but also tissue repair and immunosuppression. However, they also inhibit the IL-33 signaling pathway and modulate gene expression in monocytes/macrophages and T cells. Areg, amphiregulin; Arg-1, arginase 1; Gob5, a Calcium-activated chloride channel in goblet cells; Muc5a/c, mucins 5a and c; RELM, resistin-like molecule.
